Adenosine (JAN/USP)
KEGG drug D00045
Also called: Adenocard (TN); Adenoscan (TN)

Properties:
  Formula: C10H13N5O4
  Exact mass: 267.0968
  Mol weight: 267.24

Efficacy:
  Antiarrhythmic, Cardiac depressant, Diagnostic aid (cardiac stress test), Adenosine receptor agonist

Targets:
  ADORA

Pathways of the targets:
  Neuroactive ligand-receptor interaction (hsa04080)
  Vascular smooth muscle contraction (hsa04270)

Products:
  ADENOSINE (Akorn), ADENOSINE (Akorn), ADENOSINE (Akorn), ADENOSINE (AuroMedics Pharma LLC), ADENOSINE (Fresenius Kabi USA), ADENOSINE (Fresenius Kabi USA), ADENOSINE (Fresenius Kabi USA), ADENOSINE (General Injectables & Vaccines), ADENOSINE (Gland Pharma Limited), ADENOSINE (Gland Pharma Limited), ADENOSINE (HF Acquisition Co LLC), ADENOSINE (HF Acquisition Co LLC), ADENOSINE (HF Acquisition Co LLC), ADENOSINE (Heritage Pharmaceuticals Inc. d/b/a Avet Pharmaceuticals), ADENOSINE (Hikma Pharmaceuticals USA), ADENOSINE (Hospira), ADENOSINE (Medical Purchasing Solutions), ADENOSINE (Medical Purchasing Solutions), ADENOSINE (Medical Purchasing Solutions), ADENOSINE (Mylan Institutional LLC), ADENOSINE (Mylan Institutional LLC), ADENOSINE (Mylan Institutional LLC), ADENOSINE (Northstar RxLLC), ADENOSINE (REMEDYREPACK), ADENOSINE (Sagent Pharmaceuticals), ADENOSINE (Teva Parenteral Medicines), ADENOSINE INJECTION, 6MG/2ML (3MG/ML) VIAL (HF Acquisition Co. LLC)

Classification:
  Anatomical Therapeutic Chemical (ATC) classification > C CARDIOVASCULAR SYSTEM > C01 CARDIAC THERAPY > C01E OTHER CARDIAC PREPARATIONS > C01EB Other cardiac preparations > C01EB10 Adenosine
  Therapeutic category of drugs in Japan > 7  Agents not mainly for therapeutic purpose > 79  Other agents not mainly for therapeutic purpose > 799  Miscellaneous > 7990  Miscellaneous
  Target-based classification of drugs > G Protein-coupled receptors > Rhodopsin family > Adenosine > ADORA
  New drug approvals in Japan [br08318.html] > Drugs with new active ingredients

Comment:
  Same as: C00212
  Therapeutic category: 7990
  ATC code: C01EB10
  Chemical structure group: DG00243
  Product (DG00243): D00045<JP/US> D02300<JP>

Cross-references:
  CAS: 58-61-7
  PubChem: 7847113
  ChEBI: 16335
  PDB-CCD: ADN[PDBj]
  LigandBox: D00045
  J-GLOBAL: J4.501B
